One subsystem of iIS312, a genome-scale metabolic model of Trypanosoma cruzi Dm28c: 4 reactions and 5 genes.

1. UTP-glucose-1-phosphate uridylyltransferase (irreversible), EC 2.7.7.9, 2.7.7.64
   D-Glucose 1-phosphate + H+ + UTP <-> Diphosphate + UDPglucose  (cytosol)
   Genes: TCDM_02411

2. Galactokinase
   ATP C10H12N5O13P3 + D-Galactose -> ADP C10H12N5O10P2 + Alpha-D-Galactose 1-phosphate + H+  (peroxisome/glyoxysome)
   Genes: TCDM_00121 or TCDM_00228

3. UDPglucose 4-epimerase
   UDPglucose <-> UDPgalactose  (peroxisome/glyoxysome)
   Genes: TCDM_01584

4. UDPgalactopyranose mutase, EC 5.4.99.9
   UDPgalactose -> UDP-D-galacto-1,4-furanose  (cytosol)
   Genes: TCDM_02308

Genes: TCDM_02411, TCDM_00121, TCDM_00228, TCDM_01584, TCDM_02308

Subsystem: *Galactose metabolism